Organism: Mus musculus

Ligands in cell-cell communication lists:
- A0A0R4J001: listed by OmniPath ligrecextra; inhibition
- B1ASC1: listed by OmniPath ligrecextra; stimulation
- Cer1 (Cerberus): listed by OmniPath ligrecextra; inhibition
- Dkk1 (Dickkopf-related protein 1): listed by OmniPath ligrecextra; inhibition; PMID 11448771, 17804805, 22807036
- Dkk2 (Dickkopf-related protein 2): listed by OmniPath ligrecextra; inhibition
- Dkk4 (Dickkopf-related protein 4): listed by OmniPath ligrecextra; inhibition
- Draxin (Draxin): listed by OmniPath ligrecextra; inhibition
- Frzb (Secreted frizzled-related protein 3): listed by OmniPath ligrecextra; inhibition
- Igfbp4 (Insulin-like growth factor-binding protein 4): listed by OmniPath ligrecextra; inhibition
- Notum (Palmitoleoyl-protein carboxylesterase NOTUM): listed by OmniPath ligrecextra; inhibition
- Porcn (Protein-serine O-palmitoleoyltransferase porcupine): listed by OmniPath ligrecextra; stimulation
- Rspo2 (R-spondin-2): listed by OmniPath ligrecextra; stimulation
- Rspo3 (R-spondin-3): listed by OmniPath ligrecextra; stimulation
- Rspo4 (R-spondin-4): listed by OmniPath ligrecextra; stimulation
- Serpinf1 (Pigment epithelium-derived factor): listed by OmniPath ligrecextra; inhibition
- Sfrp1 (Secreted frizzled-related protein 1): listed by OmniPath ligrecextra; inhibition
- Sfrp2 (Secreted frizzled-related protein 2): listed by OmniPath ligrecextra; inhibition
- Sfrp4 (Secreted frizzled-related sequence protein 4): listed by OmniPath ligrecextra; inhibition
- Sost (Sclerostin): listed by OmniPath ligrecextra; inhibition
- Sostdc1 (Sclerostin domain-containing protein 1): listed by OmniPath ligrecextra; inhibition
- Wif1 (Wnt inhibitory factor 1): listed by OmniPath ligrecextra; inhibition

Receptor: Wnt2b
Protein name: Protein Wnt-2b